C5a anaphylatoxin chemotactic receptor 1
KEGG ortholog K04010
Symbol: C5AR1, CD88

## Pathways
  Neuroactive ligand-receptor interaction (map04080)
  Complement and coagulation cascades (map04610)
  Neutrophil extracellular trap formation (map04613)
  Alcoholic liver disease (map04936)
  Staphylococcus aureus infection (map05150)
  Coronavirus disease - COVID-19 (map05171)

## Functional classification
  KEGG Orthology (KO) > Brite Hierarchies > Protein families: signaling and cellular processes > G protein-coupled receptors
  KEGG Orthology (KO) > Brite Hierarchies > Protein families: signaling and cellular processes > CD molecules
  G protein-coupled receptors > Rhodopsin family > Peptide > Anaphylatoxin
  CD molecules > Proteins

## Genes in model organisms
  Homo sapiens (human): C5AR1
  Mus musculus (house mouse): C5ar1
  Rattus norvegicus (rat): C5ar1
  Danio rerio (zebrafish): c5ar1, c3ar1

## Cross-references
  GO: 0004878

## References
  Boulay F et al. Expression cloning of a receptor for C5a anaphylatoxin on differentiated HL-60 cells. Biochemistry 30:2993-9 (1991) PMID:2007135
  Cheng L et al. Modulation of retinal Muller cells by complement receptor C5aR. Invest Ophthalmol Vis Sci 54:8191-8 (2013) doi:10.1167/iovs.13-12428
